Candidate Homo sapiens genes, from OCR of the figure and alias matching: PANX1, PIEZO1, RHOA, RAC1, THY1
Candidate Mus musculus genes, from OCR of the figure and alias matching: Panx1, Piezo1, Rhoa, Rac1, Thy1

Caption: Role of PANX1 channels in mesenchymal cell migration. Intracellular regulation of PANX1 channels during migration of mesenchymal non-immune cells is described as a positive or negative regulation, here we summarize the positive regulation. (1) Increased cell migration is correlated with PANX1 overexpression via activation of ERK1/2 pathway, which could also play a major role during collective cell migration (not included in this figure). (2) Thy1/CD90, a surface protein expressed in normal cells, but overexpressed in certain pathologies, interacts with αVβ3-containing integrin and Syndecan 4, which promotes cell migration. The downstream signaling involves focal adhesion kinase (FAK) activation, PI3K, PLCγ and IP3 production, leading to Ca2+ release from intracellular stores, and opening of both CX43 and PANX1 channels. The latter promotes extracellular ATP release and subsequent P2X7 activation, Ca2+ influx and PKCα activation leading to Rac1 activation and RhoA inhibition. (3) Mechanical deformation during transepithelial migration lead to PANX1 channel activation, releasing ATP and activation of P2X7 receptors, leading to cell death by caspase 3/7 activation. Alternatively, PANX1 mutations that change its function lead to P2Y activation, preventing caspase activation and cell death.
Paper: Pannexin Channel Regulation of Cell Migration: Focus on Immune Cells. Paloma A. Harcha, et al. Front Immunol. 2021;12:750480. PMC8716617, F2
Pathway figure: Pannexin Channel Regulation of Cell Migration: Focus on Immune Cells
